Current understanding of the HOG pathway architecture in W
Reconstruction of the High-Osmolarity Glycerol (HOG) Signaling Pathway from the Halophilic Fungus Wallemia ichthyophaga in Saccharomyces cerevisiae. Tilen Konte, et al. Front Microbiol. 2016;7:901. PMC4904012, F7

Model of current understanding of the HOG pathway architecture in W. ichthyophaga. Putative HOG-pathway components identified in the genome of W. ichthyophaga are shown. Proteins experimentally characterized to date are in bold. The components of the SHO1-like branch are shown in gray, and the two-component (SLN1-like) branch in green. The MAPK hierarchy is indicated (left). PM, plasma membrane; SH3, Src homology 3 domain; P, phosphate groups; GM, glycerol metabolism.

Automatic matches of the figure's words to Homo sapiens gene names (unchecked): MAPK3, MAPK13, MAP2K3, MAPK1, MAPK8, MAP2K7, MAPK12, MAP2K5, MAPK10, MAPK9, MAPK14, MAP2K4, MAP2K6, MAPK11
